pyoluteorin transport system permease protein
KEGG ortholog K25188
Symbol: pltJ
